Equation: reumycin + S-adenosyl-L-methionine = toxoflavin + S-adenosyl-L-homocysteine + H(+)
Left side:
- reumycin: CHEBI:121196; formula C6H5N5O2, charge 0; SMILES Cn1c(=O)[nH]c2nncnc2c1=O
- S-adenosyl-L-methionine [S-adenosyl-L-methionine zwitterion]: CHEBI:59789; formula C15H23N6O5S, charge 1; SMILES C[S+](CC[C@H]([NH3+])C(=O)[O-])C[C@H]1O[C@@H](n2cnc3c(N)ncnc32)[C@H](O)[C@@H]1O
Right side:
- toxoflavin: CHEBI:80729; formula C7H7N5O2, charge 0; SMILES Cn1ncnc2c(=O)n(C)c(=O)nc1-2
- S-adenosyl-L-homocysteine [S-adenosyl-L-homocysteine zwitterion]: CHEBI:57856; formula C14H20N6O5S, charge 0; SMILES Nc1ncnc2c1ncn2[C@@H]1O[C@H](CSCC[C@H]([NH3+])C(=O)[O-])[C@@H](O)[C@H]1O
- H(+) [hydron]: CHEBI:15378; formula H, charge 1; SMILES [H+]
Reaction SMILES (left to right): CN1C(=O)NC2=C(N=CN=N2)C1=O.C[S+](CC[C@H]([NH3+])C(=O)[O-])C[C@H]1O[C@@H](N2C=NC3=C2N=CN=C3N)[C@H](O)[C@@H]1O>>CN1N=CN=C2C(=O)N(C)C(=O)N=C21.NC1=NC=NC2=C1N=CN2[C@@H]1O[C@H](CSCC[C@H]([NH3+])C(=O)[O-])[C@@H](O)[C@H]1O.[H+]
Status: approved, chemically balanced.

Literature: PMID:27070241

Enzyme classification: EC 2.1.1.349, toxoflavin synthase
Cross-references: MetaCyc RXN-19529; KEGG R12158
Rhea entry RHEA:56852.
